L-methionine biosynthesis via de novo pathway in Staphylococcus aureus (strain MSSA476)

Class: Amino-acid biosynthesis

Sub-pathway: L-methionine from L-homocysteine (MetE route)
Step 1 of 1: 5-methyltetrahydropteroyltriglutamate--homocysteine methyltransferase, gene metE (SAS0332), UniProt Q6GCB6, EC 2.1.1.14
  5-methyltetrahydropteroyltri-L-glutamate + L-homocysteine = tetrahydropteroyltri-L-glutamate + L-methionine [RHEA:21196]
  Cofactors: Zn(2+)
  Evidence for the pathway: by sequence model
